Fez2 (MGI:MGI:2675856)
GO-CAM causal activity model. Organism: Mus musculus.

Annotated activities:
- Fez2 has protein binding; input Magel2 [physical interaction: PMID 15649943]
- Fez2 has protein binding; input Ndn [physical interaction: PMID 15649943]